Relations of Homo sapiens OR2M1P in Comparative Toxicogenomics Database, through Pathway Commons

OR2M1P is affected by Arsenic Trioxide [PMID 20458559]; Resveratrol [PMID 23557933]; benzo[a]pyrene [PMID 27901495]; valproic acid [PMID 29154799].